EC 4.1.2.22: fructose-6-phosphate phosphoketolase

Other names: D-fructose-6-phosphate D-erythrose-4-phosphate-lyase (phosphate-acetylating)
Class: Lyases (EC 4.-.-.-) > Carbon-carbon lyases (EC 4.1.-.-) > Aldehyde-lyases (EC 4.1.2.-)
Reaction catalysed:
- keto-D-fructose 6-phosphate + phosphate = acetyl phosphate + D-erythrose 4-phosphate + H2O
Rhea reactions: keto-D-fructose 6-phosphate + phosphate = acetyl phosphate + D-erythrose 4-phosphate + H2O (RHEA:12196)
Comments:
- Also acts on D-xylulose 5-phosphate.
Cofactors recorded on its proteins: thiamine diphosphate (1)

Swiss-Prot proteins (1 in 1 organisms):
- Bifidobacterium animalis subsp. lactis (strain DSM 10140 / CCUG 37979 / JCM 10602 / LMG 18314 / NRRL B-41405 / UR1): xfp (Q9AEM9)
